EC 1.21.3.10: hercynylcysteine S-oxide synthase (BRENDA)
Synonyms: EC 1.14.99.51, Egt-1, Egt1, egt1+, EgtB, ergothioneine biosynthesis protein 1, mug158+/SPBC1604.01, protein SPBC1604.01, SPBC1604.01
MetaCyc pathways: ergothioneine biosynthesis II (fungi)

Protein:
- Schizosaccharomyces pombe, no activity in Bremia lactucae, no activity in Candida albicans, no activity in Pichia ssp., no activity in Saccharomyces cerevisiae, Chloracidobacterium thermophilum [Pluskal 2014a, Bello 2012, Naowarojna 2019]
- egt-1 (Q7RX33); Neurospora crassa, Neurospora crassa ATCC 24698 [Hu 2014b]
- egt-1 (Q7RX33) (gene egt1); Neurospora crassa, Neurospora crassa ATCC 24698 [Hu 2014a]
- egt-1 (Q7RX33) (gene egt1 or NCU04343); Neurospora crassa, Neurospora crassa ATCC 24698 [Bello 2012]
- egt1 (O94632); Schizosaccharomyces pombe, Schizosaccharomyces pombe 972 [Pluskal 2014b]

Natural substrates and products:
- the ergothioneine pathway can also synthesize selenoneine, a selenium-containing derivative of ergothioneine, when the culture medium is supplemented with selenium. Selenoneine biosynthesis, unlike ergothioneine biosynthesis, does not produce a sulfoxide as its intermediate, but produces hercynylselenocysteine instead. Enzyme Egt-1 also catalyzes the synthesis of hercynine, EC 2.1.1.44; Schizosaccharomyces pombe, Schizosaccharomyces pombe 972 [Pluskal 2014b]
- hercynine + gamma-L-glutamyl-L-cysteine + O2 -> gamma-L-glutamyl-S-(hercyn-2-yl)-L-cysteine S-oxide + H2O (reaction of EC 1.14.99.50, low activity); Neurospora crassa, Neurospora crassa ATCC 24698 [Hu 2014b]
- hercynine + L-cysteine + O2 -> S-(hercyn-2-yl)-L-cysteine S-oxide + H2O; Neurospora crassa, Neurospora crassa ATCC 24698, Schizosaccharomyces pombe, Schizosaccharomyces pombe 972 [Bello 2012, Hu 2014a, Hu 2014b, Pluskal 2014b]
- hercynine + L-cysteine + O2 -> S-(hercyn-2-yl)-L-cysteine S-oxide + H2O (the enzyme is part of the biosynthesis pathway of ergothioneine); Schizosaccharomyces pombe [Pluskal 2014a]

Substrates and products:
- enzyme additionally accepts gamma-L-glutamyl-L-cysteine, i.e. reaction of EC 1.14.99.50; Chloracidobacterium thermophilum [Naowarojna 2019]
- hercynylcysteine sulfoxide can spontaneously convert into ergothioneine in the presence of pyridoxal 5'-phosphate; Schizosaccharomyces pombe, Schizosaccharomyces pombe 972 [Pluskal 2014b]
- three different assay methods for enzyme activity determination: a 1H NMR assay of chemical shift of the imidazole hydrogen atoms, an oxygen consumption assay, and a 13C NMR assay to monitor the presence of other cysteine related oxygen consumption. Egt1 from Neurospora crassa prefers cysteine as substrate compared to gamma-L-glutamyl-L-cysteine, Egt1 has a 62fold greater specificity (kobs/Km) for L-cysteine relative to gamma-Glu-Cys; Neurospora crassa, Neurospora crassa ATCC 24698 [Hu 2014b]
- usage of three different assays, when histidine and cysteine are the substrates (cf. EC 1.14.99.52), kobs is at least 100fold less than the case using the Cys and hercynine combination, and when gamma-Glu-Cys and hercynine are the substrates (cf. EC 1.14.99.50), the activity is low compared to the native substrates, and when gamma-Glu-Cys and histidine are the substrates, similar to the case of histidine and cysteine combination, the rate is close to background level, overview; Neurospora crassa, Neurospora crassa ATCC 24698 [Hu 2014a]
- hercynine + gamma-L-glutamyl-L-cysteine + O2 -> gamma-L-glutamyl-S-(hercyn-2-yl)-L-cysteine S-oxide + H2O (reaction of EC 1.14.99.50, enzyme Egt1 has about 62fold greater specificity (kobs/Km) for L-cysteine relative to gamma-Glu-Cys); Neurospora crassa, Neurospora crassa ATCC 24698 [Hu 2014a]
- hercynine + L-cysteine + O2 -> S-(hercyn-2-yl)-L-cysteine S-oxide + H2O; Chloracidobacterium thermophilum [Naowarojna 2019]
- hercynine + L-cysteine + O2 -> S-(hercyn-2-yl)-L-cysteine S-oxide + H2O (hercynine i.e. Nalpha,Nalpha,Nalpha-trimethyl-L-histidine); Schizosaccharomyces pombe [Pluskal 2014a]
- hercynine + L-selenocysteine + O2 -> S-(hercyn-2-yl)-L-selenocysteine S-oxide + H2O (hercynine i.e. Nalpha,Nalpha,Nalpha-trimethyl-L-histidine); Schizosaccharomyces pombe [Pluskal 2014a]

Metals and ions:
- Fe2+ (a non-heme iron enzyme, that contains about 0.90 Fe per Egt1 monomer); Neurospora crassa [Hu 2014a]
- Fe2+ (required for catalysis); Schizosaccharomyces pombe [Pluskal 2014b]
- Fe2+ (required for catalysis, the enzyme contains about 0.90 Fe per Egt1 monomer); Neurospora crassa [Hu 2014b]
- Fe2+ (the enzyme requires Fe2+ for activity); Schizosaccharomyces pombe [Pluskal 2014a]
- Iron (protein conatains 0.92 iron per monomer. A mononuclear nonheme iron is coordinated by His62, His153, His157 and three water molecules in an octahedral arrangement); Chloracidobacterium thermophilum [Naowarojna 2019]

KM:
- 0.013 mM for hercynine (mutant D52L, pH not specified in the publication, temperature not specified in the publication); Chloracidobacterium thermophilum [Naowarojna 2019]
- 0.023 mM for hercynine (mutant D52L/A420Y, pH not specified in the publication, temperature not specified in the publication); Chloracidobacterium thermophilum [Naowarojna 2019]
- 0.028 mM for L-cysteine (mutant A420Y, pH not specified in the publication, temperature not specified in the publication); Chloracidobacterium thermophilum [Naowarojna 2019]
- 0.039 mM for hercynine (mutant A420Y, pH not specified in the publication, temperature not specified in the publication); Chloracidobacterium thermophilum [Naowarojna 2019]
- 0.047 mM for L-cysteine (mutant D52L, pH not specified in the publication, temperature not specified in the publication); Chloracidobacterium thermophilum [Naowarojna 2019]
- 0.049 mM for L-cysteine (mutant D52L/A420Y, pH not specified in the publication, temperature not specified in the publication); Chloracidobacterium thermophilum [Naowarojna 2019]
- 0.088 mM for hercynine (pH not specified in the publication, temperature not specified in the publication); Chloracidobacterium thermophilum [Naowarojna 2019]
- 0.205 mM for L-cysteine (wild-type, pH not specified in the publication, temperature not specified in the publication); Chloracidobacterium thermophilum [Naowarojna 2019]
- 0.39 mM for hercynine (pH and temperature not specified in the publication, with gamma-L-glutamyl-L-cysteine); Neurospora crassa [Hu 2014b]
- 0.39 mM for hercynine (with gamma-L-glutamyl-L-cysteine, pH and temperature not specified in the publication); Neurospora crassa [Hu 2014a]
- 0.436 mM for hercynine (pH and temperature not specified in the publication, with L-Cys); Neurospora crassa [Hu 2014b]
- 0.436 mM for hercynine (with L-Cys, pH and temperature not specified in the publication); Neurospora crassa [Hu 2014a]
- 0.603 mM for L-cysteine (pH and temperature not specified in the publication); Neurospora crassa [Hu 2014a, Hu 2014b]
- 7.68 mM for gamma-L-glutamyl-L-cysteine (pH and temperature not specified in the publication); Neurospora crassa [Hu 2014a, Hu 2014b]

kcat:
- 0.028 s-1 for L-cysteine (mutant A420Y, pH not specified in the publication, temperature not specified in the publication); Chloracidobacterium thermophilum [Naowarojna 2019]
- 0.047 s-1 for L-cysteine (mutant D52L, pH not specified in the publication, temperature not specified in the publication); Chloracidobacterium thermophilum [Naowarojna 2019]
- 0.049 s-1 for L-cysteine (mutant D52L/A420Y, pH not specified in the publication, temperature not specified in the publication); Chloracidobacterium thermophilum [Naowarojna 2019]
- 0.205 s-1 for L-cysteine (wild-type, pH not specified in the publication, temperature not specified in the publication); Chloracidobacterium thermophilum [Naowarojna 2019]
- 0.44 s-1 for hercynine (wild-type, pH not specified in the publication, temperature not specified in the publication); Chloracidobacterium thermophilum [Naowarojna 2019]
- 0.46 s-1 for hercynine (mutant A420Y, pH not specified in the publication, temperature not specified in the publication); Chloracidobacterium thermophilum [Naowarojna 2019]
- 0.46 s-1 for hercynine (mutant D52L, pH not specified in the publication, temperature not specified in the publication); Chloracidobacterium thermophilum [Naowarojna 2019]
- 0.46 s-1 for hercynine (with gamma-L-glutamyl-L-cysteine, pH and temperature not specified in the publication); Neurospora crassa [Hu 2014a]
- 0.461 s-1 for gamma-L-glutamyl-L-cysteine (pH and temperature not specified in the publication); Neurospora crassa [Hu 2014b]
- 0.461 s-1 for hercynine (pH and temperature not specified in the publication, with gamma-L-glutamyl-L-cysteine); Neurospora crassa [Hu 2014b]
- 0.55 s-1 for hercynine (mutant D52L/A420Y, pH not specified in the publication, temperature not specified in the publication); Chloracidobacterium thermophilum [Naowarojna 2019]
- 2.267 s-1 for hercynine (pH and temperature not specified in the publication, with L-Cys); Neurospora crassa [Hu 2014b]
- 2.267 s-1 for L-cysteine (pH and temperature not specified in the publication); Neurospora crassa [Hu 2014b]
- 2.27 s-1 for hercynine (with L-Cys, pH and temperature not specified in the publication); Neurospora crassa [Hu 2014a]

kcat/KM:
- 11.2 mM-1 s-1 for L-cysteine (mutant D52L/A420Y, pH not specified in the publication, temperature not specified in the publication); Chloracidobacterium thermophilum [Naowarojna 2019]
- 11.7 mM-1 s-1 for hercynine (mutant A420Y, pH not specified in the publication, temperature not specified in the publication); Chloracidobacterium thermophilum [Naowarojna 2019]
- 16.3 mM-1 s-1 for L-cysteine (mutant A420Y, pH not specified in the publication, temperature not specified in the publication); Chloracidobacterium thermophilum [Naowarojna 2019]
- 2.2 mM-1 s-1 for L-cysteine (wild-type, pH not specified in the publication, temperature not specified in the publication); Chloracidobacterium thermophilum [Naowarojna 2019]
- 23.3 mM-1 s-1 for hercynine (mutant D52L/A420Y, pH not specified in the publication, temperature not specified in the publication); Chloracidobacterium thermophilum [Naowarojna 2019]
- 35 mM-1 s-1 for hercynine (mutant D52L, pH not specified in the publication, temperature not specified in the publication); Chloracidobacterium thermophilum [Naowarojna 2019]
- 5 mM-1 s-1 for hercynine (pH not specified in the publication, temperature not specified in the publication); Chloracidobacterium thermophilum [Naowarojna 2019]
- 9.7 mM-1 s-1 for L-cysteine (mutant D52L, pH not specified in the publication, temperature not specified in the publication); Chloracidobacterium thermophilum [Naowarojna 2019]

Function:
- evolution (distribution of NcEgt-1 homologues in fungi, overview. The enzyme homologues are present in all of the true fungal groups in which ergothioneine is identified: Mucoromycotina (i.e., Mucorales), Agaricomycotina (i.e., Agaricales, Boletales, and Cantharellales), Pucciniomycotina (i.e., Sporidiobolales), and the Pezizomycotina (i.e., Eurotiales, Glomerellales, Hypocreales, and Sordariales)); Neurospora crassa [Bello 2012]
- evolution (mug158+/SPBC1604.01 is a distant homologue of the mycobacterial EgtD and EgtB genes, encoding a single fusion protein. The Schizosaccharomyces pombe homologue utilizes cysteine as a substrate, rather than using gamma-glutamyl-cysteine, as in the case of the bacterial EgtB enzyme, EC 1.14.99.50); Schizosaccharomyces pombe [Pluskal 2014b]
- malfunction (Egt1 knockout in Neurospora crassa makes the mutant much more sensitive to oxidative stress compared to wild-type); Neurospora crassa [Hu 2014b]
- malfunction (no ergothioneine is formed in the egt1-knockout mutant strain of Neurospora crassa, the mutant conidia show higher sensitivity to tert-butyl hydroperoxide compared to the wild-type strain, phenotype, overview); Neurospora crassa [Bello 2012]
- malfunction (the DELTA egt1 deletion mutant shows a complete absence of ergothioneine and all its precursors); Schizosaccharomyces pombe [Pluskal 2014a]
- metabolism (the enzyme catalyzes a step in the ergothioneine biosynthetic pathway, with the oxidative C-S bond formation and the subsequent C-S bond cleavage reaction, which result in a net transfer of the sulfur atom form cysteine to histidine imidazole side-chain, overview. The fungus Neurospora crassa has a more concise ergothioneine biosynthetic pathway because its nonheme iron enzyme, Egt1, makes use of cysteine instead of gamma-Glu-Cys as the substrate. Such a change of substrate preference eliminates the competition between ergothioneine and glutathione biosyntheses); Neurospora crassa [Hu 2014a]
- metabolism (the enzyme catalyzes a step in the ergothioneine, EGT, biosynthetic pathway); Neurospora crassa [Bello 2012]
- metabolism (the enzyme produces hercynylcysteine sulfoxide in the ergothioneine pathway. The ergothioneine pathway can also synthesize selenoneine, a selenium-containing derivative of ergothioneine, when the culture medium is supplemented with selenium. Selenoneine biosynthesis involves an intermediate compound, hercynylselenocysteine); Schizosaccharomyces pombe [Pluskal 2014b]
- metabolism (the fungus Neurospora crassa has a concise ergothioneine biosynthetic pathway, its nonheme iron enzyme Egt1 makes use of cysteine instead of gamma-Glu-Cys (like EgtB, EC 1.14.99.50) as the substrate. Such a change of substrate preference eliminates the competition between ergothioneine and glutathione biosyntheses. In Neuropsora crassa ergothioneine biosynthesis, there are reactions distinct from the pathway via EgtB: the oxidative C-S bond formation and the subsequent C-S bond cleavage reaction, which result in a net transfer of the sulfur atom form cysteine to histidine imidazole side-chain); Neurospora crassa [Hu 2014b]
- physiological function (EgtB of Candidatus Chloracidobacterium thermophilum has both EgtB- and Egt1-type of activities, i.e. reactions of EC 1.14.99.50 and EC 1.21.3.10); Chloracidobacterium thermophilum [Naowarojna 2019]
- physiological function (contribution of gene egt1+ to oxidative stress response, but gene egt1+ might not be among the primary mechanisms that protect Schizosaccharomyces pombe from exogenous peroxide); Schizosaccharomyces pombe [Pluskal 2014b]
- physiological function (the enzyme is essentially involved in ergothioneine biosynthesis, which enhances conidial survival and protects against peroxide toxicity during conidial germination, overview. Ergothioneine does not have discernible pleiotropic affects and does not appear to protect against either Cu2+ toxicity or superoxide in vivo); Neurospora crassa [Bello 2012]

Source tissue:
- conidium; Neurospora crassa [Bello 2012]
- mycelium; Neurospora crassa [Bello 2012]

Variants:
- construction of an egt1+ overexpression system by replacing its native promoter with the nmt1+ promoter, which is inducible in the absence of thiamine. Generation of a egt1+ deletion mutant, DELTAegt1, by replacing the target loci in the wild-type 972 strain with the kanamycin resistance marker (kanMX) leading to absence of all ergothioneine pathway intermediates and ergothioneine itself in DELTAegt1. Employment of three versions of the nmt1 promoter plasmid with increasing strength of expression and constructed three strains P81nmt1-egt1+, P41nmt1-egt1+, and P3nmt1-egt1+, respectively. Mutant DELTAegt1 strain shows no growth defects during cultivation in either rich (YE) or minimal (EMM2) culture media, deletion of gene egt1+ causes no significant perturbation to the intracellular metabolome of quiescent cells. No sensitivity or resistance of the mutant strains to oxidative stress compared to wild-type 972 strain; Schizosaccharomyces pombe [Pluskal 2014b]
- the NcDELTAEgt-1 enzyme knockout strain does not produce ergothioneine. The mutant strain is not pleiotropically affected in rate of hyphal elongation in Vogel's medium either with or without ammonium nitrate and in the rate of germination of macroconidia on Vogel's medium, the mutant is also not differently affected from the wild-type by menadione and cupric sulfate, but germination of NcDELTAEgt-1 conidia is significantly more sensitive to tert-butyl hydroperoxide than the wild-type, phenotype, overview; Neurospora crassa [Bello 2012]
- A420Y (position is involved in controlling the reaction selectiviy. Mutant leads to an increased amount of side-reaction (cysteine dioxygenase activity)); Chloracidobacterium thermophilum [Naowarojna 2019]
- D52L (mutation may disrupt the hydrogen bond between Asp52 and glutamyl group of substrate gamma-Glu-Cys, which in turn alters the substrate selectivity); Chloracidobacterium thermophilum [Naowarojna 2019]
- D52L/A420Y (mutation tunes EgtB activity toward Egt1-type, i.e. reaction of EC 1.21.3.10); Chloracidobacterium thermophilum [Naowarojna 2019]

Subunits:
- Egt-1 domain structure, overview; Schizosaccharomyces pombe [Pluskal 2014b]
- the enzyme, found in fungal species, is part of a fusion protein that also has the the activity of EC 2.1.1.44, L-histidine Nalpha-methyltransferase; Schizosaccharomyces pombe [Pluskal 2014a]

Crystal structure:
- to 2.5 A resolution. Enzyme is a tetramer. The active site is located at the interface between the N- and C-terminal domains for each monomer where a mononuclear nonheme iron is coordinated by His62, His153, His157 and three water molecules in an octahedral arrangement; Chloracidobacterium thermophilum [Naowarojna 2019]

Cloning:
- gene egt1+, DNA and amino acid sequence determination and analysis, sequence comparisons, and phylogenetic tree; Schizosaccharomyces pombe [Pluskal 2014b]
- gene egt1, Egt1 recombinant overexpression from vector pASK-IBA3+ in Escherichia coli; Neurospora crassa [Hu 2014b]
- gene egt1, overexpression in Escherichia coli strain BL21(DE3) from pASK-IBA3+ vector; Neurospora crassa [Hu 2014a]

Application:
- biotechnology (the Neurospora crassa ergothioneine biosynthetic pathway may be a more suitable platform than the mycobacterial one for ergothioneine production through metabolic engineering because the ergothioneine and glutathione biosynthetic pathways are uncoupled and they do not compete with each other anymore in Neurospora crassa); Neurospora crassa [Hu 2014a]
- synthesis (the ergothioneine biosynthetic pathway (EgtA-EgtE catalysis) provides an opportunity for ergothioneine production through metabolic engineering); Neurospora crassa [Hu 2014b]

Names used:
- Egt-1; Schizosaccharomyces pombe [Pluskal 2014a, Pluskal 2014b]
- Egt1; Schizosaccharomyces pombe, Neurospora crassa [Pluskal 2014a, Bello 2012, Hu 2014a, Hu 2014b]
- egt1+; Schizosaccharomyces pombe [Pluskal 2014b]
- EgtB; Chloracidobacterium thermophilum [Naowarojna 2019]
- ergothioneine biosynthesis protein 1; Schizosaccharomyces pombe [Pluskal 2014b]
- mug158+/SPBC1604.01 (locus name); Schizosaccharomyces pombe [Pluskal 2014b]
- protein SPBC1604.01; Schizosaccharomyces pombe [Pluskal 2014b]
- SPBC1604.01 (locus name); Schizosaccharomyces pombe [Pluskal 2014b]

References:
[Pluskal 2014a] Pluskal, T.; Ueno, M.; Yanagida, M. Genetic and metabolomic dissection of the ergothioneine and selenoneine biosynthetic pathway in the fission yeast, S. pombe, and construction of an overproduction system (2014), PLoS One, 9, e97774.
[Bello 2012] Bello, M.; Barrera-Perez, V.; Morin, D.; Epstein, L. The Neurospora crassa mutant NcDELTAEgt-1 identifies an ergothioneine biosynthetic gene and demonstrates that ergothioneine enhances conidial survival and protects against peroxide toxicity during conidial germination (2012), Fungal Genet. Biol., 49, 160-172.
[Hu 2014a] Hu, W.; Song, H.; Sae Her, A.; Bak, D.W.; Naowarojna, N.; Elliott, S.J.; Qin, L.; Chen, X.; Liu, P. Bioinformatic and biochemical characterizations of C-S bond formation and cleavage enzymes in the fungus Neurospora crassa ergothioneine biosynthetic pathway (2014), Org. Lett., 16, 5382-5385.
[Hu 2014b] Hu, W.; Song, H.; Sae Her, A.; Bak, D.W.; Naowarojna, N.; Elliott, S.J.; Qin, L.; Chen, X.; Liu, P. Bioinformatic and biochemical characterizations of C-S bond formation and cleavage enzymes in the fungus Neurospora crassa ergothioneine biosynthetic pathway (2014), Org. Lett., 16, 5382-5385 .
[Pluskal 2014b] Pluskal, T.; Ueno, M.; Yanagida, M. Genetic and metabolomic dissection of the ergothioneine and selenoneine biosynthetic pathway in the fission yeast, S. pombe, and construction of an overproduction system (2014), PLoS ONE, 9, e97774 .
[Naowarojna 2019] Naowarojna, N.; Irani, S.; Hu, W.; Cheng, R.; Zhang, L.; Li, X.; Chen, J.; Zhang, Y.J.; Liu, P. Crystal structure of the ergothioneine sulfoxide synthase from Candidatus Chloracidobacterium thermophilum and structure-guided engineering to modulate its substrate selectivity (2019), ACS Catal., 9, 6955-6961 .